Ligand: Apln
Organism: Mus musculus
Protein name: Apelin

Receptors in cell-cell communication lists:
1. Aplnr (Apelin receptor): listed by Baccin 2020, Cain 2020, CellChatDB v2, CellTalkDB, ConnectomeDB2025, LIANA mouse consensus, NicheNet v1, OmniPath ligrecextra, Skelly 2018, Yuzwa 2016; APELIN signalling; secreted signaling; KEGG: mmu04371; stimulation; secreted ligand; curators' verdict: correct; PMID 30736911, 10617103, 10777510, 11336787, 12603839, 12939143, 15341513, 9792798, 16189514, 38428423, 10802050
2. Adra2a (Alpha-2A adrenergic receptor): listed by LIANA mouse consensus, NicheNet v1, OmniPath ligrecextra; predicted; PMID 32196115
3. Mtnr1a (Melatonin receptor type 1A): listed by LIANA mouse consensus, NicheNet v1, OmniPath ligrecextra; predicted; PMID 32196115
4. Grm7 (Metabotropic glutamate receptor 7): listed by LIANA mouse consensus, NicheNet v1; predicted
5. Ackr3 (Atypical chemokine receptor 3): listed by NicheNet v1; predicted
6. Adora1 (Adenosine receptor A1): listed by NicheNet v1; predicted
7. Adora3 (Adenosine receptor A3): listed by NicheNet v1; predicted
8. Adra2b (Alpha-2B adrenergic receptor): listed by NicheNet v1; predicted
9. Adra2c (Alpha-2C adrenergic receptor): listed by NicheNet v1; predicted
10. Agtr2 (Type-2 angiotensin II receptor): listed by NicheNet v1; predicted
11. Bdkrb1 (B1 bradykinin receptor): listed by NicheNet v1; predicted
12. Bdkrb2 (B2 bradykinin receptor): listed by NicheNet v1; predicted
13. C3ar1 (C3a anaphylatoxin chemotactic receptor): listed by NicheNet v1; predicted
14. C5ar1 (C5a anaphylatoxin chemotactic receptor 1): listed by NicheNet v1; predicted
15. Casr (Extracellular calcium-sensing receptor): listed by NicheNet v1; predicted
16. Ccr1 (C-C chemokine receptor type 1): listed by NicheNet v1; predicted
17. Ccr10 (C-C chemokine receptor type 10): listed by NicheNet v1; predicted
18. Ccr2 (C-C chemokine receptor type 2): listed by NicheNet v1; predicted
19. Ccr3 (Probable C-C chemokine receptor type 3): listed by NicheNet v1; predicted
20. Ccr4 (C-C chemokine receptor type 4): listed by NicheNet v1; predicted
21. Ccr5 (C-C chemokine receptor type 5): listed by NicheNet v1; predicted
22. Ccr6 (C-C chemokine receptor type 6): listed by NicheNet v1; predicted
23. Ccr7 (C-C chemokine receptor type 7): listed by NicheNet v1; predicted
24. Ccr8 (C-C chemokine receptor type 8): listed by NicheNet v1; predicted
25. Ccr9 (C-C chemokine receptor type 9): listed by NicheNet v1; predicted
26. Chrm2 (Muscarinic acetylcholine receptor M2): listed by NicheNet v1; predicted
27. Chrm4 (Muscarinic acetylcholine receptor M4): listed by NicheNet v1; predicted
28. Cnr1 (Cannabinoid receptor 1): listed by NicheNet v1; predicted
29. Cnr2 (Cannabinoid receptor 2): listed by NicheNet v1; predicted
30. Cxcr1 (C-X-C chemokine receptor type 1): listed by NicheNet v1; predicted
31. Cxcr2 (C-X-C chemokine receptor type 2): listed by NicheNet v1; predicted
32. Cxcr3 (C-X-C chemokine receptor type 3): listed by NicheNet v1; predicted
33. Cxcr4 (C-X-C chemokine receptor type 4): listed by NicheNet v1; predicted
34. Cxcr5 (C-X-C chemokine receptor type 5): listed by NicheNet v1; predicted
35. Cxcr6 (C-X-C chemokine receptor type 6): listed by NicheNet v1; predicted
36. Drd2 (Dopamine receptor D2): listed by NicheNet v1; predicted
37. Drd3 (Dopamine receptor D3): listed by NicheNet v1; predicted
38. Drd4 (Dopamine receptor D4): listed by NicheNet v1; predicted
39. Fpr1 (N-formyl peptide receptor 1): listed by NicheNet v1; predicted
40. Fpr2 (Formyl peptide receptor 2): listed by NicheNet v1; predicted
41. Gabbr1 (Gamma-aminobutyric acid type B receptor subunit 1): listed by NicheNet v1; predicted
42. Gabbr2 (Gamma-aminobutyric acid type B receptor subunit 2): listed by NicheNet v1; predicted
43. Galr1 (Galanin receptor type 1): listed by NicheNet v1; predicted
44. Galr2 (Galanin receptor type 2): listed by NicheNet v1; predicted
45. Galr3 (Galanin receptor type 3): listed by NicheNet v1; predicted
46. Gper1 (G protein-coupled estrogen receptor 1): listed by NicheNet v1; predicted
47. Gpr17 (Uracil nucleotide/cysteinyl leukotriene receptor): listed by NicheNet v1; predicted
48. Gpr18 (N-arachidonyl glycine receptor): listed by NicheNet v1; predicted
49. Gpr55 (G protein-coupled receptor 55): listed by NicheNet v1; predicted
50. Grm2 (Metabotropic glutamate receptor 2): listed by NicheNet v1; predicted
51. Grm3 (Metabotropic glutamate receptor 3): listed by NicheNet v1; predicted
52. Grm4 (Metabotropic glutamate receptor 4): listed by NicheNet v1; predicted
53. Grm6 (Metabotropic glutamate receptor 6): listed by NicheNet v1; predicted
54. Grm8 (Metabotropic glutamate receptor 8): listed by NicheNet v1; predicted
55. Hcar1 (Hydroxycarboxylic acid receptor 1): listed by NicheNet v1; predicted
56. Hcar2 (Hydroxycarboxylic acid receptor 2): listed by NicheNet v1; predicted
57. Hrh3 (Histamine H3 receptor): listed by NicheNet v1; predicted
58. Hrh4 (Histamine H4 receptor): listed by NicheNet v1; predicted
59. Htr1a (5-hydroxytryptamine receptor 1A): listed by NicheNet v1; predicted
60. Htr1b (5-hydroxytryptamine receptor 1B): listed by NicheNet v1; predicted
61. Htr1d (5-hydroxytryptamine receptor 1D): listed by NicheNet v1; predicted
62. Htr1f (5-hydroxytryptamine receptor 1F): listed by NicheNet v1; predicted
63. Htr5a (5-hydroxytryptamine receptor 5A): listed by NicheNet v1; predicted
64. Lpar1 (Lysophosphatidic acid receptor 1): listed by NicheNet v1; predicted
65. Lpar2 (Lysophosphatidic acid receptor 2): listed by NicheNet v1; predicted
66. Lpar3 (Lysophosphatidic acid receptor 3): listed by NicheNet v1; predicted
67. Lpar5 (Lysophosphatidic acid receptor 5): listed by NicheNet v1; predicted
68. Mchr1 (Melanin-concentrating hormone receptor 1): listed by NicheNet v1; predicted
69. Mtnr1b (Melatonin receptor type 1B): listed by NicheNet v1; predicted
70. Nmur1 (Neuromedin-U receptor 1): listed by NicheNet v1; predicted
71. Nmur2 (Neuromedin-U receptor 2): listed by NicheNet v1; predicted
72. Npbwr1 (Neuropeptides B/W receptor type 1): listed by NicheNet v1; predicted
73. Npy1r (Neuropeptide Y receptor type 1): listed by NicheNet v1; predicted
74. Npy2r (Neuropeptide Y receptor type 2): listed by NicheNet v1; predicted
75. Npy4r (Neuropeptide Y receptor type 4): listed by NicheNet v1; predicted
76. Npy5r (Neuropeptide Y receptor type 5): listed by NicheNet v1; predicted
77. Oprd1 (Delta-type opioid receptor): listed by NicheNet v1; predicted
78. Oprk1 (Kappa-type opioid receptor): listed by NicheNet v1; predicted
79. Oprl1 (Nociceptin receptor): listed by NicheNet v1; predicted
80. Oprm1 (Mu-type opioid receptor): listed by NicheNet v1; predicted
81. Oxgr1 (2-oxoglutarate receptor 1): listed by NicheNet v1; predicted
82. P2ry12 (P2Y purinoceptor 12): listed by NicheNet v1; predicted
83. P2ry13 (P2Y purinoceptor 13): listed by NicheNet v1; predicted
84. P2ry14 (P2Y purinoceptor 14): listed by NicheNet v1; predicted
85. P2ry4 (P2Y purinoceptor 4): listed by NicheNet v1; predicted
86. Ptgdr2 (Prostaglandin D2 receptor 2): listed by NicheNet v1; predicted
87. Ptger3 (Prostaglandin E2 receptor EP3 subtype): listed by NicheNet v1; predicted
88. Rxfp3 (Relaxin-3 receptor 1): listed by NicheNet v1; predicted
89. Rxfp4 (Relaxin-3 receptor 2): listed by NicheNet v1; predicted
90. S1pr1 (Sphingosine 1-phosphate receptor 1): listed by NicheNet v1; predicted
91. S1pr2 (Sphingosine 1-phosphate receptor 2): listed by NicheNet v1; predicted
92. S1pr3 (Sphingosine 1-phosphate receptor 3): listed by NicheNet v1; predicted
93. S1pr4 (Sphingosine 1-phosphate receptor 4): listed by NicheNet v1; predicted
94. S1pr5 (Sphingosine 1-phosphate receptor 5): listed by NicheNet v1; predicted
95. Sstr1 (Somatostatin receptor type 1): listed by NicheNet v1; predicted
96. Sstr2 (Somatostatin receptor type 2): listed by NicheNet v1; predicted
97. Sstr3 (Somatostatin receptor type 3): listed by NicheNet v1; predicted
98. Sstr4 (Somatostatin receptor type 4): listed by NicheNet v1; predicted
99. Sstr5 (Somatostatin receptor type 5): listed by NicheNet v1; predicted
100. Sucnr1 (Succinate receptor 1): listed by NicheNet v1; predicted
101. Tas2r108: listed by NicheNet v1; predicted
102. Tas2r114 (Taste receptor type 2 member 114): listed by NicheNet v1; predicted
103. Tas2r118: listed by NicheNet v1; predicted
104. Tas2r119 (Taste receptor type 2 member 119): listed by NicheNet v1; predicted
105. Tas2r120 (Taste receptor type 2 member 120): listed by NicheNet v1; predicted
106. Tas2r121: listed by NicheNet v1; predicted
107. Tas2r126: listed by NicheNet v1; predicted
108. Tas2r130: listed by NicheNet v1; predicted
109. Tas2r135 (Taste receptor type 2 member 135): listed by NicheNet v1; predicted
110. Tas2r136 (Taste receptor type 2 member 136): listed by NicheNet v1; predicted
111. Tas2r137: listed by NicheNet v1; predicted
112. Tas2r138: listed by NicheNet v1; predicted
113. Tas2r139: listed by NicheNet v1; predicted
114. Tas2r140 (Taste receptor type 2 member 140): listed by NicheNet v1; predicted
115. Tas2r144: listed by NicheNet v1; predicted